Iyd (MGI:MGI:1917587)
GO-CAM causal activity model. Organism: Mus musculus.

Annotated activities:
- Iyd has iodotyrosine deiodinase activity [sequence alignment: PMID 16316988]